MNXR195563: arachidonate 5-lipoxygenase

Reaction: (5S)-hydroperoxy-(6E,8Z,11Z,14Z,17Z)-eicosapentaenoate (MNXM1368531) = (5Z,8Z,11Z,14Z,17Z)-eicosapentaenoate (MNXM727959) + O2 (MNXM735438)
Mass and charge balanced.
EC numbers: 1.13.11.34 (arachidonate 5-lipoxygenase)

The same reaction in each source database:
- MetaCyc RXN-23478: dioxygen + (5Z,8Z,11Z,14Z,17Z)-icosapentaenoate => 5(S)-HpEPE
- Rhea 62600: (5Z,8Z,11Z,14Z,17Z)-eicosapentaenoate + O2 = (5S)-hydroperoxy-(6E,8Z,11Z,14Z,17Z)-eicosapentaenoate
